yobJ
Bacillus subtilis 168, DBTBS 4.1

Genes
Genes Synonyms Direction Genome position Function COG ID
yobJ
- 2070244..2071086

 

Operon evidence: Genome analysis
Reference: Huang X, et al. (1999), Genbank AF027868
Comments: Genbank AF027868 does not list a terminator

Promoters

Binding factor Regulation Location Absolute position Binding seq.(cis-element) Experimental evidence
SigW Promoter -39:+4 2071111..2071153 TTATATGAAACCTTTTTTATTTTAGCCCGTATTAAAAGTAAAT Huang X, et al. (1999): S1
Cao M, et al. (2002): AR

Terminator

Terminator sequence Absolute position Position from stop codon Free energy [kcal/mol] Downstream of
CTAGGTAGGCCTATCCCTTCAGGTTCTGAGGCTCAAGGGAGGTCTATTTTTTCTATATACG
     >>>>>>>>>>>>>>>>>>>>    <<<<<<<<<<<<<<<<<
2069962..2070002
242..282
-18.7
yobJ
